Category: MHC-I
Organism: Homo sapiens
Source: CellChatDB, pathway

Members (31):
CD8A, CD8B, CD8B2, HLA-A, HLA-B, HLA-C, HLA-E, HLA-F, HLA-G, KIR2DL1, KIR2DL2, KIR2DL3, KIR2DS1, KIR2DS4, KIR3DL1, KIR3DL2, KIR3DL3, KIR3DS1, KLRC1, KLRC2, KLRK1, LILRB1, LILRB2, MICA, MICB, RAET1E, RAET1G, RAET1L, ULBP1, ULBP2, ULBP3